Electron transfer in Complex II
KEGG network element N00988, Homo sapiens
Type: Reference

[Definition]
Succinate -- CxII -> QH2

[Steps]
(1) Succinate is converted or moved to QH2 (Ubiquinol) by CxII (SDHA+SDHB+SDHC+SDHD).

[Metabolites]
  Succinate (C00042)
  Ubiquinol (C00390)

[Genes]
  SDHA; succinate dehydrogenase complex flavoprotein subunit A (GeneID 6389)
  SDHB; succinate dehydrogenase complex iron sulfur subunit B (GeneID 6390)
  SDHC; succinate dehydrogenase complex subunit C (GeneID 6391)
  SDHD; succinate dehydrogenase complex subunit D (GeneID 6392)

[Network maps]
  Mitochondrial ROS formation (cancer) (nt06252)
  Alzheimer disease (nt06460)
  Parkinson disease (nt06463)
  Huntington disease (nt06461)
  Pathways of neurodegeneration (nt06466)

[Pathways]
  Oxidative phosphorylation (hsa00190)

[References]
  Jodeiri Farshbaf M and Kiani-Esfahani A. Succinate dehydrogenase: Prospect for neurodegenerative diseases. Mitochondrion 42:77-83 (2018) doi:10.1016/j.mito.2017.12.002
  Saraste M. Oxidative phosphorylation at the fin de siecle. Science 283:1488-93 (1999) doi:10.1126/science.283.5407.1488
